A KEGG ortholog group

Reactions catalysed:
* 2-Carboxy-2,5-dihydro-5-oxofuran-2-acetate <=> 3-Carboxy-cis,cis-muconate (R03307)

Pathways:
* Benzoate degradation (map00362)
* Metabolic pathways (map01100)
* Microbial metabolism in diverse environments (map01120)
* Degradation of aromatic compounds (map01220)

Functional classification:
* Enzymes > 5. Isomerases > 5.5  Intramolecular lyases > 5.5.1  Intramolecular lyases (only sub-subclass identified to date) > 5.5.1.2  this ortholog

This ortholog is 3-carboxy-cis,cis-muconate cycloisomerase.
KEGG ortholog K01857
Symbol: pcaB
EC: 5.5.1.2

Genes in model organisms:
* Schizosaccharomyces pombe (fission yeast): SPOM_SPBC8E4.05C
* Pseudomonas aeruginosa PAO1: pcaB

Cross-references:
* COG: COG0015

References:
* Williams SE et al. 3-Carboxy-cis,cis-muconate lactonizing enzyme from Pseudomonas putida is homologous to the class II fumarase family: a new reaction in the evolution of a mechanistic motif. Biochemistry 31:9768-76 (1992) PMID:1390752
